Methylglyoxal degradation in Serratia proteamaculans (strain 568)

Class: Secondary metabolite metabolism

Sub-pathway: (R)-lactate from methylglyoxal
Step 2 of 2: Hydroxyacylglutathione hydrolase, gene gloB (Spro_0909), UniProt A8GA75, EC 3.1.2.6
  an S-(2-hydroxyacyl)glutathione + H2O = a 2-hydroxy carboxylate + glutathione + H(+) [RHEA:21864]
  Cofactors: Zn(2+)
  Function: Thiolesterase that catalyzes the hydrolysis of S-D-lactoyl-glutathione to form glutathione and D-lactic acid.
  Evidence for the pathway: by sequence model
